A compound

## Properties
- Formula: C45H57N3O9
- Exact mass: 783.4095
- Mol weight: 783.95

## Classification
- Natural toxins > Fungal toxins > Mycotoxins > Others

This compound is Beauvericin.
KEGG compound C11590

## Cross-references
- CAS: 26048-05-5
- PubChem: 13755
- KNApSAcK: C00027924
- NIKKAJI: J21.174E
